Pathway: B cell receptor signaling pathway - Homo sapiens (human)
KEGG pathway hsa04662
Organism: Homo sapiens (human) (Eukaryotes > Animals > Mammals > Primates)
Class: Organismal Systems > Immune system

B cells are an important component of adaptive immunity. They produce and secrete millions of different antibody molecules, each of which recognizes a different (foreign) antigen. The B cell receptor (BCR) is an integral membrane protein complex that is composed of two immunoglobulin (Ig) heavy chains, two Ig light chains and two heterodimers of Ig-alpha and Ig-beta. After BCR ligation by antigen, three main protein tyrosine kinases (PTKs) -the SRC-family kinase LYN, SYK and the TEC-family kinase BTK- are activated. Phosphatidylinositol 3-kinase (PI3K) and phospholipase C-gamma 2 (PLC-gamma 2) are important downstream effectors of BCR signalling. This signalling ultimately results in the expression of immediate early genes that further activate the expression of other genes involved in B cell proliferation, differentiation and Ig production as well as other processes.

[Interactions and regulation]
- IGH activates LYN.
- LYN phosphorylates CD79A, CD79B, BTK, SYK and CD19.
- LYN activates DAPP1 by phosphorylation.
- LYN activates BANK1.
- SYK phosphorylates BLNK and PLCG2.
- SYK activates PIK3AP1 by phosphorylation.
- BLNK binds BTK and GRB2.
- BTK phosphorylates PLCG2.
- PLCG2 binds BLNK.
- PLCG2 is linked to RASGRP3 and PRKCB via Diacylglycerol.
- PLCG2 activates D-myo-Inositol 1,4,5-trisphosphate.
- PRKCB activates CARD11 by phosphorylation.
- RASGRP3 activates HRAS/KRAS/NRAS.
- HRAS/KRAS/NRAS acts indirectly on FOS/JUN.
- HRAS/KRAS/NRAS activates RAF1.
- RAF1 activates MAP2K1/MAP2K2 by phosphorylation.
- MAP2K1/MAP2K2 activates MAPK1/MAPK3 by phosphorylation.
- MAPK1/MAPK3 activates FOS/JUN by phosphorylation.
- GRB2 binds SOS1/SOS2.
- SOS1/SOS2 activates RASGRP3.
- PIK3AP1 binds PIK3CA group (PIK3CA, PIK3CB, PIK3CD, PIK3R1, PIK3R2, PIK3R3).
- PIK3CA group is linked to AKT3/AKT1/AKT2 via Phosphatidylinositol-3,4,5-trisphosphate.
- AKT3/AKT1/AKT2 inhibits GSK3B by phosphorylation.
- AKT3/AKT1/AKT2 phosphorylates the complex of IKBKB + IKBKG + CHUK.
- DAPP1 activates RAC1/RAC2/RAC3.
- BANK1 binds PLCG2.
- CD19 activates PIK3CA group and VAV3/VAV1/VAV2.
- PTPN6 binds LILRB2 group (LILRB2, LILRB1, LILRB5, LILRB4, LILRA1, LILRB3, LILRA3, LILRA2, LILRA4, LILRA5, LILRA6, 102725035 [LILR]), CD22 and CD72.
- PTPN6 inhibits BTK and SYK by dephosphorylation.
- BLK binds BANK1.
- BLK activates PLCG2 by phosphorylation.
- VAV3/VAV1/VAV2 binds BLNK.
- VAV3/VAV1/VAV2 activates RAC1/RAC2/RAC3.
- Calcium cation activates PPP3CA group (PPP3CA, PPP3CB, PPP3CC, PPP3R1, PPP3R2).
- PPP3CA group dephosphorylates NFATC1/NFATC2/NFATC3.
- INPP5D/INPPL1 binds FCGR2B.
- INPP5D/INPPL1 inhibits Phosphatidylinositol-3,4,5-trisphosphate by dephosphorylation.
- The complex of MALT1 + BCL10 + CARD11 activates IKBKG by ubiquitination.
- IKBKB phosphorylates NFKBIA/NFKBIB/NFKBIE.
- NFKBIA/NFKBIB/NFKBIE dissociates from NFKB1/RELA.

[Genes]
- AKT3 (10000): AKT serine/threonine kinase 3 [K04456; EC 2.7.11.1]
- IGH (102723407): immunoglobulin heavy variable 4-38-2-like [K06856]
- 102725035: leukocyte immunoglobulin-like receptor subfamily B member 3 [K06512]
- LILRB2 (10288): leukocyte immunoglobulin like receptor B2 [K06512]
- VAV3 (10451): vav guanine nucleotide exchange factor 3 [K05730]
- 107987425: leukocyte immunoglobulin-like receptor subfamily B member 3 [K06512]
- 107987441: leukocyte immunoglobulin-like receptor subfamily B member 3 [K06512]
- 107987462: leukocyte immunoglobulin-like receptor subfamily B member 3 [K06512]
- LILRB1 (10859): leukocyte immunoglobulin like receptor B1 [K06512]
- MALT1 (10892): MALT1 paracaspase [K07369; EC 3.4.22.-]
- LILRB5 (10990): leukocyte immunoglobulin like receptor B5 [K06512]
- LILRB4 (11006): leukocyte immunoglobulin like receptor B4 [K06512]
- P3R3URF-PIK3R3 (110117499): P3R3URF-PIK3R3 readthrough [K02649]
- LILRA1 (11024): leukocyte immunoglobulin like receptor A1 [K06512]
- LILRB3 (11025): leukocyte immunoglobulin like receptor B3 [K06512]
- LILRA3 (11026): leukocyte immunoglobulin like receptor A3 [K06512]
- LILRA2 (11027): leukocyte immunoglobulin like receptor A2 [K06512]
- 112268336: leukocyte immunoglobulin-like receptor subfamily B member 3 [K06512]
- 112268337: leukocyte immunoglobulin-like receptor subfamily B member 3 [K06512]
- 112268340: leukocyte immunoglobulin-like receptor subfamily B member 3 [K06512]
- CHUK (1147): component of inhibitor of nuclear factor kappa B kinase complex [K04467; EC 2.7.11.10]
- PIK3AP1 (118788): phosphoinositide-3-kinase adaptor protein 1 [K12230]
- CR2 (1380): complement C3d receptor 2 [K04012]
- AKT1 (207): AKT serine/threonine kinase 1 [K04456; EC 2.7.11.1]
- AKT2 (208): AKT serine/threonine kinase 2 [K04456; EC 2.7.11.1]
- FCGR2B (2213): Fc gamma receptor IIb [K12560]
- FOS (2353): Fos proto-oncogene, AP-1 transcription factor subunit [K04379]
- LILRA4 (23547): leukocyte immunoglobulin like receptor A4 [K06512]
- RASGRP3 (25780): RAS guanyl releasing protein 3 [K12362]
- DAPP1 (27071): dual adaptor of phosphotyrosine and 3-phosphoinositides 1 [K12229]
- GRB2 (2885): growth factor receptor bound protein 2 [K04364]
- GSK3B (2932): glycogen synthase kinase 3 beta [K03083; EC 2.7.11.26]
- BLNK (29760): B cell linker [K07371]
- HRAS (3265): HRas proto-oncogene, GTPase [K02833]
- LILRA5 (353514): leukocyte immunoglobulin like receptor A5 [K06512]
- IKBKB (3551): inhibitor of nuclear factor kappa B kinase subunit beta [K07209; EC 2.7.11.10]
- INPP5D (3635): inositol polyphosphate-5-phosphatase D [K03084; EC 3.1.3.86]
- INPPL1 (3636): inositol polyphosphate phosphatase like 1 [K15909; EC 3.1.3.86]
- JUN (3725): Jun proto-oncogene, AP-1 transcription factor subunit [K04448]
- KRAS (3845): KRAS proto-oncogene, GTPase [K07827]
- LYN (4067): LYN proto-oncogene, Src family tyrosine kinase [K05854; EC 2.7.10.2]
- NFATC1 (4772): nuclear factor of activated T cells 1 [K04446]
- NFATC2 (4773): nuclear factor of activated T cells 2 [K04446, K17332]
- NFATC3 (4775): nuclear factor of activated T cells 3 [K04446, K17333]
- NFKB1 (4790): nuclear factor kappa B subunit 1 [K02580]
- NFKBIA (4792): NFKB inhibitor alpha [K04734]
- NFKBIB (4793): NFKB inhibitor beta [K02581]
- NFKBIE (4794): NFKB inhibitor epsilon [K05872]
- NRAS (4893): NRAS proto-oncogene, GTPase [K07828]
- PIK3CA (5290): phosphatidylinositol-4,5-bisphosphate 3-kinase catalytic subunit alpha [K00922; EC 2.7.1.153]
- PIK3CB (5291): phosphatidylinositol-4,5-bisphosphate 3-kinase catalytic subunit beta [K00922; EC 2.7.1.153]
- PIK3CD (5293): phosphatidylinositol-4,5-bisphosphate 3-kinase catalytic subunit delta [K00922; EC 2.7.1.153]
- PIK3R1 (5295): phosphoinositide-3-kinase regulatory subunit 1 [K02649]
- PIK3R2 (5296): phosphoinositide-3-kinase regulatory subunit 2 [K02649]
- PLCG2 (5336): phospholipase C gamma 2 [K05859; EC 3.1.4.11]
- BANK1 (55024): B cell scaffold protein with ankyrin repeats 1 [K26239]
- PPP3CA (5530): protein phosphatase 3 catalytic subunit alpha [K04348; EC 3.1.3.16]
- PPP3CB (5532): protein phosphatase 3 catalytic subunit beta [K04348; EC 3.1.3.16]
- PPP3CC (5533): protein phosphatase 3 catalytic subunit gamma [K04348; EC 3.1.3.16]
- PPP3R1 (5534): protein phosphatase 3 regulatory subunit B, alpha [K06268]
- PPP3R2 (5535): protein phosphatase 3 regulatory subunit B, beta [K06268]
- PRKCB (5579): protein kinase C beta [K19662; EC 2.7.11.13]
- MAPK1 (5594): mitogen-activated protein kinase 1 [K04371; EC 2.7.11.24]
- MAPK3 (5595): mitogen-activated protein kinase 3 [K04371; EC 2.7.11.24]
- MAP2K1 (5604): mitogen-activated protein kinase kinase 1 [K04368; EC 2.7.12.2]
- MAP2K2 (5605): mitogen-activated protein kinase kinase 2 [K04369; EC 2.7.12.2]
- PTPN6 (5777): protein tyrosine phosphatase non-receptor type 6 [K05697; EC 3.1.3.48]
- RAC1 (5879): Rac family small GTPase 1 [K04392]
- RAC2 (5880): Rac family small GTPase 2 [K07860]
- RAC3 (5881): Rac family small GTPase 3 [K07861]
- RAF1 (5894): Raf-1 proto-oncogene, serine/threonine kinase [K04366; EC 2.7.11.1]
- RELA (5970): RELA proto-oncogene, NF-kB subunit [K04735]
- BLK (640): BLK proto-oncogene, Src family tyrosine kinase [K08890; EC 2.7.10.2]
- SOS1 (6654): SOS Ras/Rac guanine nucleotide exchange factor 1 [K03099]
- SOS2 (6655): SOS Ras/Rho guanine nucleotide exchange factor 2 [K03099]
- SYK (6850): spleen associated tyrosine kinase [K05855; EC 2.7.10.2]
- BTK (695): Bruton tyrosine kinase [K07370; EC 2.7.10.2]
- VAV1 (7409): vav guanine nucleotide exchange factor 1 [K05730]
- VAV2 (7410): vav guanine nucleotide exchange factor 2 [K05730]
- LILRA6 (79168): leukocyte immunoglobulin like receptor A6 [K06512]
- CARD11 (84433): caspase recruitment domain family member 11 [K07367]
- PIK3R3 (8503): phosphoinositide-3-kinase regulatory subunit 3 [K02649]
- IKBKG (8517): inhibitor of nuclear factor kappa B kinase regulatory subunit gamma [K07210]
- IFITM1 (8519): interferon induced transmembrane protein 1 [K19831]
- BCL10 (8915): BCL10 immune signaling adaptor [K07368]
- CD19 (930): CD19 molecule [K06465]
- CD22 (933): CD22 molecule [K06467]
- CD72 (971): CD72 molecule [K06504]
- CD79A (973): CD79a molecule [K06506]
- CD79B (974): CD79b molecule [K06507]
- CD81 (975): CD81 molecule [K06508]

[Compounds on the reference map, across all species]
Calcium cation; Diacylglycerol; D-myo-Inositol 1,4,5-trisphosphate; Phosphatidylinositol-3,4,5-trisphosphate

[Network elements]
- BCR-PLCG-Calcineurin signaling pathway (N00487): IGH -> (LYN,SYK) -> (BTK,BLNK) -> PLCG2 -> IP3 -> Ca2+ -> CALM == CN -> NFAT
- BCR-BCAP/CD19-PI3K signaling pathway (N01695): IGH -> (LYN,SYK) -> (PIK3AP1,(CD19+CD21+CD81+IFITM1)) -> PI3Kdelta -> PIP3 -> AKT

[Drugs]
- Bectumomab (USAN/INN); Epratuzumab (USAN/INN); Yttrium Y 90 epratuzumab (USAN); Yttrium Y 90 epratuzumab tetraxetan (USAN); Inotuzumab ozogamicin (USAN/INN); Blinatumomab (USAN/INN); Fostamatinib (USAN); Fostamatinib disodium (USAN); Moxetumomab pasudotox (USAN/INN); Ibrutinib (JAN/USAN); Idelalisib (JAN/USAN/INN); Spebrutinib (USAN/INN); Spebrutinib besylate (USAN); Polatuzumab vedotin (USAN); Acalabrutinib (JAN/USAN/INN); Tirabrutinib hydrochloride (JAN/USAN); Axicabtagene ciloleucel (USAN); Denintuzumab (USAN/INN); Denintuzumab mafodotin (USAN/INN); Umbralisib (USAN/INN); Umbralisib tosylate (USAN); Valziflocept (USAN); Duvortuxizumab (USAN); Tisagenlecleucel-T (USAN); Zanubrutinib (JAN/USAN/INN); Vecabrutinib (USAN/INN); Parsaclisib (USAN/INN); Fenebrutinib (USAN/INN); Branebrutinib (USAN); Obexelimab (USAN/INN); Vecabrutinib succinate (USAN); Parsaclisib hydrochloride (JAN/USAN); Tafasitamab (USAN/INN); Acalabrutinib maleate (USAN); Inebilizumab (USAN/INN); Daxdilimab (USAN); Mivavotinib (USAN/INN); Mivavotinib citrate (USAN); Rilzabrutinib (JAN/USAN/INN); Brexucabtagene autoleucel (USAN); Inavolisib (USAN/INN); Lisocabtagene maraleucel (USAN/INN); Pirtobrutinib (JAN/USAN); Luxeptinib (USAN); Elsubrutinib (USAN/INN); Orelabrutinib (USAN/INN); Tolebrutinib (JAN/USAN/INN); Remibrutinib (JAN/USAN/INN); Edralbrutinib (USAN/INN); Evobrutinib (USAN/INN); Atuzabrutinib (USAN/INN); Nemtabrutinib (USAN/INN); Tirabrutinib (USAN/INN); Acalabrutinib maleate hydrate (JAN); Polzastobart (USAN/INN); Zelebrudomide (USAN); Sovleplenib (USAN/INN); Sovleplenib acetate (USAN); Obecabtagene autoleucel (USAN/INN); Bexobrutideg (USAN); Docirbrutinib (USAN/INN); Docirbrutinib mesylate (USAN); Birelentinib (USAN/INN); Corubrutinib (USAN); Flixebrutinib (USAN); Sevoloprubart (USAN)

[Related pathways]
- MAPK signaling pathway; Calcium signaling pathway; NF-kappa B signaling pathway; Ubiquitin mediated proteolysis; PI3K-Akt signaling pathway; Complement and coagulation cascades; Regulation of actin cytoskeleton

[References]
- Niiro H and Clark EA. Regulation of B-cell fate by antigen-receptor signals. Nat Rev Immunol 2:945-56 (2002) doi:10.1038/nri955
- Kurosaki T. Genetic analysis of B cell antigen receptor signaling. Annu Rev Immunol 17:555-92 (1999) doi:10.1146/annurev.immunol.17.1.555
- Nitschke L. The role of CD22 and other inhibitory co-receptors in B-cell activation. Curr Opin Immunol 17:290-7 (2005) doi:10.1016/j.coi.2005.03.005
- Morgan BP et al. Complement: central to innate immunity and bridging to adaptive responses. Immunol Lett 97:171-9 (2005) doi:10.1016/j.imlet.2004.11.010
- Kurosaki T. Regulation of B-cell signal transduction by adaptor proteins. Nat Rev Immunol 2:354-63 (2002) doi:10.1038/nri801
- Nitschke L and Tsubata T. Molecular interactions regulate BCR signal inhibition by CD22 and CD72. Trends Immunol 25:543-50 (2004) doi:10.1016/j.it.2004.08.002
- Jumaa H et al. B cell signaling and tumorigenesis. Annu Rev Immunol 23:415-45 (2005) doi:10.1146/annurev.immunol.23.021704.115606
- Rickert RC. Regulation of B lymphocyte activation by complement C3 and the B cell coreceptor complex. Curr Opin Immunol 17:237-43 (2005) doi:10.1016/j.coi.2005.03.001
- Zouali M and Sarmay G. B lymphocyte signaling pathways in systemic autoimmunity: implications for pathogenesis and treatment. Arthritis Rheum 50:2730-41 (2004) doi:10.1002/art.20487
- Chiles TC. Regulation and function of cyclin D2 in B lymphocyte subsets. J Immunol 173:2901-7 (2004) doi:10.4049/jimmunol.173.5.2901
- Allam A and Marshall AJ. Role of the adaptor proteins Bam32, TAPP1 and TAPP2 in lymphocyte activation. Immunol Lett 97:7-17 (2005) doi:10.1016/j.imlet.2004.09.019
- Gold MR. To make antibodies or not: signaling by the B-cell antigen receptor. Trends Pharmacol Sci 23:316-24 (2002) doi:10.1016/S0165-6147(02)02045-X
- Fu C et al. BLNK: a central linker protein in B cell activation. Immunity 9:93-103 (1998) PMID:9697839
- Okada T et al. BCAP: the tyrosine kinase substrate that connects B cell receptor to phosphoinositide 3-kinase activation. Immunity 13:817-27 (2000) doi:10.1016/S1074-7613(00)00079-0
- Shinohara H et al. IkappaB kinase beta-induced phosphorylation of CARMA1 contributes to CARMA1 Bcl10 MALT1 complex formation in B cells. J Exp Med 204:3285-93 (2007) doi:10.1084/jem.20070379
